Reaction: 2 H(+) (MNXM1) + 2 O2 (MNXM735438) + (2S)-naringenin (MNXM738152) + 2 NADPH (MNXM738702) = 2 NADP(+) (MNXM5) + (2S)-dihydrotricetin (MNXM739729) + 2 H2O (WATER)
Mass and charge balanced.
Compounds:
- H(+) (MNXM1; mnx:PROTON), H, charge 1, SMILES [H+]
- O2 (MNXM735438; chebi:15379), O2, charge 0, SMILES O=O
- (2S)-naringenin (MNXM738152; chebi:17846), C15H12O5, charge 0, SMILES O=C1C[C@@H](C2=CC=C(O)C=C2)OC2=CC(O)=CC(O)=C12
- NADPH (MNXM738702; chebi:57783), C21H26N7O17P3, charge -4, SMILES NC(=O)C1=CN([C@@H]2O[C@H](COP(=O)([O-])OP(=O)([O-])OC[C@H]3O[C@@H](N4C=NC5=C4N=CN=C5N)[C@H](OP(=O)([O-])[O-])[C@@H]3O)[C@@H](O)[C@H]2O)C=CC1
- NADP(+) (MNXM5; chebi:58349), C21H25N7O17P3, charge -3, SMILES NC(=O)C1=CC=C[N+]([C@@H]2O[C@H](COP(=O)([O-])OP(=O)([O-])OC[C@H]3O[C@@H](N4C=NC5=C4N=CN=C5N)[C@H](OP(=O)([O-])[O-])[C@@H]3O)[C@@H](O)[C@H]2O)=C1
- (2S)-dihydrotricetin (MNXM739729; chebi:48026), C15H12O7, charge 0, SMILES O=C1C[C@@H](C2=CC(O)=C(O)C(O)=C2)OC2=C1C(O)=CC(O)=C2
- H2O (WATER; mnx:WATER), H2O, charge 0, SMILES [H]O[H]

The same reaction in each source database:
- ModelSEED: 2 NADPH + 2 O2 + 2 H+ + Naringenin = 2 H2O + 2 NADP + Dihydrotricetin

Names: flavanone,NADPH:oxygen oxidoreductase; R02443
EC numbers: 1.14.13.88 (Transferred entry: 1.14.14.81)
Source identifiers: ModelSEED rxn06166
MetaNetX MNXR152567
